Pathway figure: LncRNAs and Vascular Smooth Muscle Cells
Paper: The Role of Long Non-Coding RNA in Atherosclerosis: Mechanism and Intervention of Traditional Chinese Medicine. Dongmei Yang, et al. Int J Mol Sci. 2026 Apr;27(7). PMC13073489, F2
Text mining of the figure suggests these Homo sapiens genes: NEAT1, PEBP1P2, EZH2, CASC11, TIMP2, TIMP3, CDK9, DANCR, TUG1, OPA1, LRP2BP, H19, COX20, PTEN, MMP1, HNRNPA1, XIST, SNHG16, ITGA2, PVT1, LEF1-AS1, MEG3, UCA1, ZNF800, TPRG1-AS1, SDC2, ABCG1, SPP1, BANCR, MIAT, ABCA1, MIR34C, MIR326, MMP10, FRS2, MMP3, VEGFA, MIR544A, THRAP3, MYH9, NUDT6, FGF2, SIRT7

Caption: LncRNAs and Vascular Smooth Muscle Cells. This diagram illustrates the molecular mechanism of lncRNA in regulating key biological processes (including phenotypic transformation, osteogenic transformation, apoptosis, proliferation, and migration) in VSMCs. In the figure, solid arrows indicate activation or promotion; T-shaped arrows represent inhibition; phosphorylation events are indicated by a circled “P” on arrows; dashed boxes denote key affected indicators; double wavy lines represent double-stranded DNA. In phenotypic switching, the regulatory role of lncRNAs was delineated into anti-phenotypic switching (e.g., ANRIL and PEBP1P2) and pro-phenotypic switching (e.g., NEAT1) categories. In the apoptosis pathway, the downstream effector molecules of pro-apoptotic (e.g., CASC11, p21, etc.) and anti-apoptotic (e.g., H19 and Punisher) lncRNAs were identified. In the proliferation and migration module, the signal cascades of lncRNAs that promote proliferation and migration (e.g., ANRIL and XIST) and anti-proliferation and migration (e.g., MEG3 and UCA1) were divided, covering classic pathways such as RAS/RAF/ERK and PI3K/AKT/mTOR.Created in BioRender. Jingyue_Wei. (2026) https://app.biorender.com/illustrations/69becf1fe28763a6dd716a10 (accessed on 10 February 2026)
